Subunit: KNL1
Organism: Homo sapiens

Complexes listed under this subunit:
KNL1 complex: ZWINT, KNL1 [ComplexPortal, SIGNOR; PMID 14755292, 23418356, 21633384]